Pathway figure: Prognostic Roles of ceRNA Network-Based Signatures in Gastrointestinal Cancers
Paper: Prognostic Roles of ceRNA Network-Based Signatures in Gastrointestinal Cancers. Xin Qi, et al. Front Oncol. 2022;12:921194. PMC9339642, F1
Text mining of the figure suggests these Homo sapiens genes: TMPO-AS1, NEAT1, MAGI2-AS3, HOTAIR, BRCC3, SPAG9, SIRT1, SNHG6, DDX11-AS1, ST6GAL1, HMGA1, MTOR, HOXB13, GC, PTEN, GALNT3, ZEB1, IRS1, STAT3, JAK2, FSCN1, LATS1, FBXW7, ZEB2, YAP1, EGFR, BCL9, CDH1, FOXO1, APC, TUBA4B, MIR637, MT1JP, LINC01133, UICLM, MIR4435-2HG, MEG3, SNHG12, H19

Caption: Schematic diagram of representative ceRNA crosstalks function in GC (A), CRC (B) and EC (C). (A) ceRNA interaction regulates tumor cell proliferation, migration, invasion, apoptosis, or chemoresistance through PI3K/ATK, MAPK or Wnt/β-catenin signaling pathways, thereby exerting carcinogenic or tumor suppressor effects in GC. (B) ceRNA interaction contributes to CRC progression or chemoresistance by regulating autophagy process or pivotal pathways, such as Wnt/β-catenin, PI3K/ATK and JAK2/STAT3 signaling pathway. (C) ceRNA interaction promotes or inhibits EC progression by modulating cancer cell proliferation, migration, invasion, or apoptosis.
